Eps15 (MGI:MGI:104583)
GO-CAM causal activity model. Organism: Mus musculus.

Annotated activities:
- Eps15 has protein binding; input Sgip1 [physical interaction: PMID 17626015]
Other statements:
- Eps15 (located in ciliary membrane (part of pigmented retinal epithelium; part of pigmented ciliary epithelial cell)) [direct assay: PMID 20427320]
- Eps15 (located in clathrin-coated pit (part of pigmented ciliary epithelial cell; part of pigmented retinal epithelium)) [direct assay: PMID 20427320]
- Eps15 (part of clathrin coat of coated pit (part of fibroblast)) [direct assay: PMID 18434600]